Organism: Bacillus subtilis 168
Source: SubtiWiki functional category

Genes and their functions:
- gbsA (BSU_31060): osmoprotection
   product: glycine betaine-aldehyde dehydrogenase
   EC: 1.2.1.8
   reaction: betaine aldehyde + H2O + NAD+ => betaine + 2 H+ + NADH (according to UniProt)
- gbsB (BSU_31050): osmoprotection
   product: choline dehydrogenase (FAD-dependent)
   EC: 1.1.1.1
   reaction: choline + NAD+ => betaine aldehyde + H+ + NADH (according to UniProt)
   cofactors: FAD
- gbsR (BSU_31070): regulation of osmoprotection
   product: transcription repressor
   reaction: sensing of choline and arsenocholine [PMID 29159878, 22408163]; control of the gbsA-gbsB and opuBA-opuBB-opuBC-opuBD operons [PMID 22408163]
   effectors: binds the inducer choline with an apparent K(D) of approximately 165 µM[PMID 22408163]; binds the inducer arsenocholine with an apparent K(D) of approximately 2.1 mM [PMID 29159878]

Category: Biosynthesis of glycine betaine

Parent categories: Metabolism > Additional metabolic pathways > Miscellaneous metabolic pathways
